Possible targeting pathway of ABA in PD
Function and Mechanism of Abscisic Acid on Microglia-Induced Neuroinflammation in Parkinson’s Disease. Tingting Han, et al. Int J Mol Sci. 2024 May;25(9). PMC11084589, F4

Possible targeting pathway of ABA in PD. After binding with LANCL2, ABA regulates the functional status of microglia and improves the inflammatory response by activating the PPAR-γ pathway. In addition, after ABA, it may also affect the activation of AMPK and NF-κB pathways, co-regulate the state of microglia and the level of inflammation with PPAR-γ, and alleviate the occurrence and development of PD. ABA: abscisic acid; LANCL2: LanC like glutathione S-transferase 2 Gene; TLR: toll-like receptor; MyD88: myeloid differentiation primary response 88; NF-κB: nuclear factor-κB; PGC-1α:peroxisome proliferator-activated receptor-gamma co-activator-1alpha; CaMKK2: calmodulin-dependent protein kinase kinase-2; IκB: ikappaB; AMPK: AMP-activated protein kinase; PPAR-γ: peroxisome proliferator-activated receptor-γ

Text mining of the figure suggests these Homo sapiens genes: LANCL2, TLR4, MYD88, CAMKK2
